Comprehensive Overview of Ketone Bodies in Cancer Metabolism: Mechanisms and Application
Comprehensive Overview of Ketone Bodies in Cancer Metabolism: Mechanisms and Application. Ziyuan Liang, et al. Biomedicines. 2025 Jan;13(1). PMC11760447, F1

Metabolic pathway of KBs

Text mining of the figure suggests these Homo sapiens genes: CS, ACAT1, HMGCL, OXCT1
